BPL1 (SGD:S000002300)
GO-CAM causal activity model. Organism: Saccharomyces cerevisiae S288C.

Annotated activities:
- BPL1 has biotin--[biotin carboxyl-carrier protein] ligase activity [direct assay, mutant phenotype: PMID 10551847, PMID 6108218]
- BPL1 has no recorded biological process [no data found: GO_REF:0000015]
Other statements:
- BPL1 (located in cytoplasm) [high throughput direct assay: PMID 11914276]
- BPL1 (located in cytoplasm) [high throughput direct assay: PMID 14562095]
- BPL1 (located in nucleus) [high throughput direct assay: PMID 14562095]